BioModels MODEL7814665196: Wang2008_Neonatal_heartfunction

Publication: PMID 18408122

This a model from the article:
Mathematical model of the neonatal mouse ventricular action potential.
Wang LJ, Sobie EA. Am J Physiol Heart Circ Physiol. (2008) 294(6) pp H2565-75; 18408122 ,
Abstract:
Therapies for heart disease are based largely on our understanding of the adult myocardium. The dramatic differences in action potential (AP) shape between neonatal and adult cardiac myocytes, however, indicate that a different set of molecular interactions in neonatal myocytes necessitates different treatment for newborns. Computational modeling is useful for synthesizing data to determine how interactions between components lead to systems-level behavior, but this technique has not been used extensively to study neonatal heart cell function. We created a mathematical model of the neonatal (day 1) mouse myocyte by modifying, on the basis of experimental data, the densities and/or formulations of ion transport mechanisms in an adult cell model. The new model reproduces the characteristic AP shape of neonatal cells, with a brief plateau phase and longer duration than the adult (action potential duration at 80% repolarization = 60.1 vs. 12.6 ms). The simulation results are consistent with experimental data, including 1) decreased density and altered inactivation of transient outward K+ currents, 2) increased delayed rectifier K+ currents, 3) Ca2+ entry through T-type as well as L-type Ca2+ channels, 4) increased Ca2+ influx through Na+/Ca2+ exchange, and 5) Ca2+ transients resulting from transmembrane Ca2+ entry rather than release from the sarcoplasmic reticulum (SR). Simulations performed with the model generated novel predictions, including increased SR Ca2+ leak and elevated intracellular Na+ concentration in neonatal compared with adult myocytes. This new model can therefore be used for testing hypotheses and obtaining a better quantitative understanding of differences between neonatal and adult physiology.
This model was taken from the CellML repository and automatically converted to SBML.
The original model was: Wang_Sobie 2008, version01
The original CellML model was created by:
Lloyd, Catherine, May
c.lloyd(at)auckland.ac.nz
The University of Auckland
Auckland Bioengineering Institute


Rules and equations
- d(V_membrane)/dt = -(i_CaL + i_CaT + i_pCa + i_NaCa + i_Cab + i_Na + i_Nab + i_NaK + i_Kto_f + i_K1 + i_Ks + i_Kur + i_Kss + i_Kr + i_ClCa + i_stim)
- d(Cai)/dt = Bi * (J_leak + J_xfer - (J_up + J_trpn))
- d(Cass)/dt = Bss * (J_rel * VJSR / Vss - (J_xfer * Vmyo / Vss + (i_CaL + i_Cab + i_pCa + i_CaT - 2 * i_CaT) * Acap * Cm / (2 * Vss * F)))
- d(CaJSR)/dt = BJSR * (J_xfer - J_rel)
- d(CaNSR)/dt = (J_up - J_leak) * Vmyo / VNSR - J_tr * VJSR / VNSR
- d(P_RyR)/dt = 1 * ((-0.04) * P_RyR - 0.1 * i_CaL / i_CaL_max * exp((-(V_membrane - 5)^2) / 648))
- d(LTRPN_Ca)/dt = k_plus_ltrpn * Cai * (LTRPN_tot - LTRPN_Ca) - k_minus_ltrpn * LTRPN_Ca
- d(HTRPN_Ca)/dt = k_plus_htrpn * Cai * (HTRPN_tot - HTRPN_Ca) - k_minus_htrpn * HTRPN_Ca
- d(P_O1)/dt = k_plus_a * Cass^n * P_C1 + k_minus_b * P_O2 + k_minus_c * P_C2 - (k_minus_a * P_O1 + k_plus_b * Cass^m_ryanodine_receptors * P_O1 + k_plus_c * P_O1)
- d(P_O2)/dt = k_plus_b * Cass^m_ryanodine_receptors * P_O1 - k_minus_b * P_O2
- d(P_C2)/dt = k_plus_c * P_O1 - k_minus_c * P_C2
- d(O)/dt = alpha * C4 + Kpcb * I1 + 0.001 * (alpha * I2 - Kpcf * O) - (4 * beta * O + gamma * O)
- d(C2)/dt = 4 * alpha * C1 + 2 * beta * C3 - (beta * C2 + 3 * alpha * C2)
- d(C3)/dt = 3 * alpha * C2 + 3 * beta * C4 - (2 * beta * C3 + 2 * alpha * C3)
- d(C4)/dt = 2 * alpha * C3 + 4 * beta * O + 0.01 * (4 * Kpcb * beta * I1 - alpha * gamma * C4) + 0.002 * (4 * beta * I2 - Kpcf * C4) + 4 * beta * Kpcb * I3 - (3 * beta * C4 + alpha * C4 + 1 * gamma * Kpcf * C4)
- d(I1)/dt = gamma * O + 0.001 * (alpha * I3 - Kpcf * I1) + 0.01 * (alpha * gamma * C4 - 4 * beta * Kpcf * I1) - Kpcb * I1
- d(I2)/dt = 0.001 * (Kpcf * O - alpha * I2) + Kpcb * I3 + 0.002 * (Kpcf * C4 - 4 * beta * I2) - gamma * I2
- d(I3)/dt = 0.001 * (Kpcf * I1 - alpha * I3) + gamma * I2 + 1 * gamma * Kpcf * C4 - (4 * beta * Kpcb * I3 + Kpcb * I3)
- d(b)/dt = (b_infinity - b) / tau_b
- d(g)/dt = (g_infinity - g) / tau_g
- d(Nai)/dt = (-(i_Na + i_Nab + 3 * i_NaK + 3 * i_NaCa)) * Acap * Cm / (Vmyo * F)
- d(m_fast_sodium_current_m_gate)/dt = alpha_m - (alpha_m + beta_m) * m_fast_sodium_current_m_gate
- d(h)/dt = alpha_h - (alpha_h + beta_h) * h
- d(j)/dt = alpha_j - (alpha_j + beta_j) * j
- d(Ki)/dt = (-(i_Kto_f + i_K1 + i_Ks + i_Kss + i_Kur + i_Kr - 2 * i_NaK)) * Acap * Cm / (Vmyo * F)
- d(ato_f)/dt = alpha_a * (1 - ato_f) - beta_a * ato_f
- d(ito_f)/dt = (ito_f_infinity - ito_f) / tau_ito_f
- d(aur)/dt = (ass - aur) / tau_aur
- d(iur)/dt = (iss - iur) / tau_iur
- d(aKss)/dt = (ass - aKss) / tau_Kss
- d(nKs)/dt = alpha_n * (1 - nKs) - beta_n * nKs
- d(C_K2)/dt = kf * C_K1 + beta_a1 * O_K - (kb * C_K2 + alpha_a1 * C_K2)
- d(C_K1)/dt = alpha_a0 * C_K0 + kb * C_K2 - (beta_a0 * C_K1 + kf * C_K1)
- d(O_K)/dt = alpha_a1 * C_K2 + beta_i_rapid_delayed_rectifier_potassium_current * I_K - (beta_a1 * O_K + alpha_i_rapid_delayed_rectifier_potassium_current * O_K)
- d(I_K)/dt = alpha_i_rapid_delayed_rectifier_potassium_current * O_K - beta_i_rapid_delayed_rectifier_potassium_current * I_K
- i_stim = {stim_amplitude if time >= stim_start and time <= stim_end and time - stim_start - floor((time - stim_start) / stim_period) * stim_period <= stim_duration; otherwise 0}
- Bi = (1 + CMDN_tot * Km_CMDN / (Km_CMDN + Cai)^2)^(-1)
- Bss = (1 + CMDN_tot * Km_CMDN / (Km_CMDN + Cass)^2)^(-1)
- BJSR = (1 + CSQN_tot * Km_CSQN / (Km_CSQN + CaJSR)^2)^(-1)
- J_rel = v1 * (P_O1 + P_O2) * (CaJSR - Cass) * P_RyR
- J_tr = (CaNSR - CaJSR) / tau_tr
- J_xfer = (Cass - Cai) / tau_xfer
- J_leak = v2 * (CaNSR - Cai)
- J_up = v3 * Cai^2 / (Km_up^2 + Cai^2)
- J_trpn = k_plus_htrpn * Cai * (HTRPN_tot - HTRPN_Ca) + k_plus_ltrpn * Cai * (LTRPN_tot - LTRPN_Ca) - (k_minus_htrpn * HTRPN_Ca + k_minus_ltrpn * LTRPN_Ca)
- P_C1 = 1 - (P_C2 + P_O1 + P_O2)
- i_CaL = g_CaL * O * (V_membrane - E_CaL)
- C1 = 1 - (O + C2 + C2 + C3 + C4 + I1 + I2 + I3)
- alpha = 0.4 * exp((V_membrane + 12) / 10) * (1 + 0.7 * exp((-(V_membrane + 40)^2) / 10) - 0.75 * exp((-(V_membrane + 20)^2) / 400)) / (1 + 0.12 * exp((V_membrane + 12) / 10))
- beta = 0.05 * exp((-(V_membrane + 12)) / 13)
- gamma = Kpc_max * Cass / (Kpc_half + Cass)
- Kpcf = 13 * (1 - exp((-(V_membrane + 14.5)^2) / 100))
- i_CaT = g_CaT * b * g * (V_membrane - E_CaT)
- b_infinity = 1 / (1 + exp((-(V_T_type_calcium_current_b_gate + 48)) / 6.1))
- tau_b = 0.1 + 5.4 / (1 + exp((V_T_type_calcium_current_b_gate + 100) / 6.6))
- g_infinity = 1 / (1 + exp((V_T_type_calcium_current_g_gate + 66) / 6.6))
- tau_g = 8 + 32 / (1 + exp((V_T_type_calcium_current_g_gate + 65) / 5))
- i_pCa = i_pCa_max * Cai^2 / (Km_pCa^2 + Cai^2)
- i_NaCa = k_NaCa * 1 / (K_mNa^3 + Nao^3) * 1 / (K_mCa + Cao) * 1 / (1 + k_sat * exp((eta - 1) * V_membrane * F / (R * T))) * (exp(eta * V_membrane * F / (R * T)) * Nai^3 * Cao - exp((eta - 1) * V_membrane * F / (R * T)) * Nao^3 * Cai)
- i_Cab = g_Cab * (V_membrane - E_CaN)
- E_CaN = R * T / (2 * F) * ln(Cao / Cai)
- i_Na = g_Na * m_fast_sodium_current_m_gate^3 * h * j * (V_membrane - E_Na)
- E_Na = R * T / F * ln(Nao / Nai)
- alpha_m = 0.32 * (V_fast_sodium_current_m_gate + 47.13) / (1 - exp((-0.1) * (V_fast_sodium_current_m_gate + 47.13)))
- beta_m = 0.08 * exp((-V_fast_sodium_current_m_gate) / 11)
- alpha_h = {0.135 * exp((80 + V_fast_sodium_current_h_gate) / (-6.8)) if V_fast_sodium_current_h_gate < V_lim; otherwise 0}
- beta_h = {3.56 * exp(0.079 * V_fast_sodium_current_h_gate) + 310000 * exp(0.35 * V_fast_sodium_current_h_gate) if V_fast_sodium_current_h_gate < V_lim; otherwise 1 / (0.13 * (1 + exp((V_fast_sodium_current_h_gate + 10.66) / (-11.1))))}
- alpha_j = {(-(127140 * exp(0.2444 * V_fast_sodium_current_j_gate) + 3.474e-05 * exp((-0.04391) * V_fast_sodium_current_j_gate))) * (V_fast_sodium_current_j_gate + 37.78) / (1 + exp(0.311 * (V_fast_sodium_current_j_gate + 79.23))) if V_fast_sodium_current_j_gate < V_lim; otherwise 0}
- beta_j = {0.1212 * exp((-0.01052) * V_fast_sodium_current_j_gate) / (1 + exp((-0.1378) * (V_fast_sodium_current_j_gate + 40.14))) if V_fast_sodium_current_j_gate < V_lim; otherwise 0.3 * exp((-2.535e-07) * V_fast_sodium_current_j_gate) / (1 + exp((-0.1) * (V_fast_sodium_current_j_gate + 32)))}
- i_Nab = g_Nab * (V_membrane - E_Na)
- i_Kto_f = g_Kto_f * ato_f^6.5 * ito_f * (V_membrane - E_K)
- E_K = R * T / F * ln(Ko / Ki)
- ito_f_infinity = alpha_i_fast_transient_outward_potassium_current / (alpha_i_fast_transient_outward_potassium_current + beta_i_fast_transient_outward_potassium_current)
- tau_ito_f = 1 / (0.000152 * exp((-(V_membrane + 13.5)) / 7) / (0.067083 * exp((-(V_membrane + 33.5)) / 7) + 1) + 0.00095 * exp((V_membrane + 33.5) / 7) / (0.051335 * exp((V_membrane + 33.5) / 7) + 1))
- alpha_a = 0.18064 * exp(0.03577 * (V_membrane + 30))
- beta_a = 0.3956 * exp((-0.06237) * (V_membrane + 30))
- alpha_i_fast_transient_outward_potassium_current = 0.000152 * exp((-(V_membrane - 3.81)) / 15.75) / (0.0067083 * exp((-(V_membrane + 132.05)) / 15.75) + 1)
- beta_i_fast_transient_outward_potassium_current = 0.00095 * exp((V_membrane + 132.05) / 15.75) / (0.051335 * exp((V_membrane + 132.05) / 15.75) + 1)
- i_Kur = g_Kur * aur * iur * (V_membrane - E_K)
- ass = 1 / (1 + exp((-(V_membrane + 22.5)) / 7.7))
- tau_aur = 0.493 * exp((-0.0629) * V_membrane) + 2.058
- iss = 1 / (1 + exp((V_membrane + 45.2) / 5.7))
- tau_iur = 1200 - 170 / (1 + exp((V_membrane + 45.2) / 5.7))
- i_Kss = g_Kss * aKss * (V_membrane - E_K)
- tau_Kss = 39.3 * exp((-0.0862) * V_membrane) + 13.17
- i_K1 = g_K1 * Ko / (Ko + 210) * (V_membrane - E_K) / (1 + exp(0.0896 * (V_membrane - E_K)))
- i_Ks = g_Ks * nKs^2 * (V_membrane - E_K)
- alpha_n = 4.81333e-06 * (V_membrane + 26.5) / (1 - exp((-0.128) * (V_membrane + 26.5)))
- beta_n = 9.53333e-05 * exp((-0.038) * (V_membrane + 26.5))
- i_Kr = g_Kr * O_K * (V_membrane - E_K)
- C_K0 = 1 - (C_K1 + C_K2 + O_K + I_K)
- alpha_a0 = 0.022348 * exp(0.01176 * V_membrane)
- beta_a0 = 0.047002 * exp((-0.0631) * V_membrane)
- alpha_a1 = 0.013733 * exp(0.038198 * V_membrane)
- beta_a1 = 6.89e-05 * exp((-0.04178) * V_membrane)
- alpha_i_rapid_delayed_rectifier_potassium_current = 0.090821 * exp(0.023391 * (V_membrane + 5))
- beta_i_rapid_delayed_rectifier_potassium_current = 0.006497 * exp((-0.03268) * (V_membrane + 5))
- i_NaK = i_NaK_max * f_NaK * 1 / (1 + (Km_Nai / Nai)^1.5) * Ko / (Ko + Km_Ko)
- f_NaK = 1 / (1 + 0.1245 * exp((-0.1) * V_membrane * F / (R * T)) + 0.0365 * sigma * exp((-V_membrane) * F / (R * T)))
- sigma = 1 / 7 * (exp(Nao / 67300) - 1)
- f_ClCa = (Cass / (Km_Cl + Cass))^n_ClCa
- i_ClCa = 1 * P_ClCa * f_ClCa * V_membrane * F^2 / (R * T) * (Clo * exp(V_membrane * F / (R * T)) - Cli) / (exp(V_membrane * F / (R * T)) - 1)

Parameters
V_membrane (V) = -80.6475 millivolt; Cm = 1 microF per cm2; Vmyo = 2.2826e-06 microlitre; VJSR = 1.2e-09 microlitre; VNSR = 2.098e-07 microlitre; Vss = 3.0734e-08 microlitre; Acap = 1.541e-05 cm2; Ko = 5400 micromolar; Nao = 140000 micromolar; Cao = 1000 micromolar; Clo = 132000 micromolar; Cli = 30000 micromolar
R = 8.314 joule per mole kelvin; T = 298 kelvin; F = 96.5 coulomb per millimole; stim_start = 20 millisecond; stim_end = 500000 millisecond; stim_period = 2000 millisecond; stim_duration = 0.5 millisecond; stim_amplitude = -80 picoA per picoF; Cai = 0.2049 micromolar; Cass = 0.1867 micromolar; CaJSR = 705.542 micromolar; CaNSR = 703.306 micromolar
CMDN_tot = 25 micromolar; CSQN_tot = 15000 micromolar; Km_CMDN = 0.238 micromolar; Km_CSQN = 800 micromolar; k_plus_htrpn = 0.00237 per micromolar millisecond; k_minus_htrpn = 3.2e-05 per millisecond; k_plus_ltrpn = 0.0327 per micromolar millisecond; k_minus_ltrpn = 0.0196 per millisecond; P_RyR = 2.8603e-14; v1 = 0.45 per millisecond; tau_tr = 20 millisecond; v2 = 2.088e-05 per millisecond
tau_xfer = 8 millisecond; v3 = 0.09 micromolar per millisecond; Km_up = 0.5 micromolar; LTRPN_tot = 35 micromolar; HTRPN_tot = 70 micromolar; LTRPN_Ca = 8.922 micromolar; HTRPN_Ca = 66.0407 micromolar; P_O1 = 0.0011; P_O2 = 2.9799e-08; P_C2 = 0.1003; k_plus_a = 0.00608 micromolar4 per millisecond; k_minus_a = 0.07125 per millisecond
k_plus_b = 0.00405 micromolar3 per millisecond; k_minus_b = 0.965 per millisecond; k_plus_c = 0.009 per millisecond; k_minus_c = 0.0008 per millisecond; m_ryanodine_receptors (m) = 3; n = 4; i_CaL_max = 7 picoA per picoF; E_CaL = 63 millivolt; g_CaL = 0.19019 milliS per microF; O = 4.4776e-12; C2 = 0.00016996; C3 = 1.1754e-08
C4 = 6.1239e-10; I1 = 1.545e-09; I2 = 6.4226e-08; I3 = 6.5201e-07; Kpcb = 0.0005 per millisecond; Kpc_max = 0.23324 per millisecond; Kpc_half = 20 micromolar; E_CaT = 50 millivolt; g_CaT = 0.055 milliS per microF; b = 0.0047; V_T_type_calcium_current_b_gate (V) millivolt; time_T_type_calcium_current_b_gate (time) millisecond
g = 0.902; V_T_type_calcium_current_g_gate (V) millivolt; time_T_type_calcium_current_g_gate (time) millisecond; i_pCa_max = 0.2 picoA per picoF; Km_pCa = 0.5 micromolar; k_NaCa = 907.68 picoA per picoF; K_mNa = 87500 micromolar; K_mCa = 1380 micromolar; k_sat = 0.1; eta = 0.35; g_Cab = 0.00025 milliS per microF; Nai = 21747 micromolar
g_Na = 10 milliS per microF; m_fast_sodium_current_m_gate (m) = 0.0032; V_fast_sodium_current_m_gate (V) millivolt; time_fast_sodium_current_m_gate (time) millisecond; h = 0.9606; V_fast_sodium_current_h_gate (V) millivolt; time_fast_sodium_current_h_gate (time) millisecond; j = 0.9744; V_fast_sodium_current_j_gate (V) millivolt; time_fast_sodium_current_j_gate (time) millisecond; g_Nab = 0.0026 milliS per microF; Ki = 136450 micromolar
g_Kto_f = 0.1017 milliS per microF; ato_f = 0.0032; ito_f = 0.753; g_Kur = 0.0048 milliS per microF; aur = 0.00052471; iur = 0.9866; g_Kss = 0.015 milliS per microF; aKss = 0.85; g_K1 = 0.235 milliS per microF; g_Ks = 0.046 milliS per microF; nKs = 0.0026; g_Kr = 1.17 milliS per microF
O_K = 0.0021; C_K1 = 0.0011; C_K2 = 0.00083641; I_K = 0.00043522; kb = 0.036778 per millisecond; kf = 0.023761 per millisecond; i_NaK_max = 0.88 picoA per picoF; Km_Nai = 21000 micromolar; Km_Ko = 1500 micromolar; P_ClCa = 2.74e-07 cm per second; Km_Cl = 4 micromolar; n_ClCa = 3
V_lim = -40 millivolt